MNXR164521: reaction in the MetaNetX namespace

Reaction: 5'-triphospho-guanosine-ribonucleotide-[tRNAHis] (MNXM1101874) + H2O (WATER) = diphosphate (MNXM11) + H(+) (MNXM1) + 5'-phospho-guanosine-ribonucleotide-[tRNAHis] (MNXM744108)
Mass and charge balanced.
Compounds:
- 5'-triphospho-guanosine-ribonucleotide-[tRNAHis] (MNXM1101874; metacycM:pppGp-his-tRNAs), C15H18N5O23P5*2, charge -6, SMILES [*]OP(=O)([O-])O[C@H]1[C@@H](O)[C@H]([*])O[C@@H]1COP(=O)([O-])O[C@H]1[C@@H](O)[C@H](N2C=NC3=C2N=C(N)NC3=O)O[C@@H]1COP(=O)([O-])OP(=O)([O-])OP(=O)([O-])[O-]
- H2O (WATER; mnx:WATER), H2O, charge 0, SMILES [H]O[H]
- diphosphate (MNXM11; chebi:33019), HO7P2, charge -3, SMILES [H]OP(=O)([O-])OP(=O)([O-])[O-]
- H(+) (MNXM1; mnx:PROTON), H, charge 1, SMILES [H+]
- 5'-phospho-guanosine-ribonucleotide-[tRNAHis] (MNXM744108; metacycM:pGp-his-tRNAs), C15H18N5O17P3*2, charge -4, SMILES [*]OP(=O)([O-])O[C@H]1[C@@H](O)[C@H]([*])O[C@@H]1COP(=O)([O-])O[C@H]1[C@@H](O)[C@H](N2C=NC3=C2N=C(N)NC3=O)O[C@@H]1COP(=O)([O-])[O-]

The same reaction in each source database:
- MetaCyc RXN-19968: 5'-triphospho-guanosine-ribonucleotide-[tRNAHis] + H2O => 5'-phospho-guanosine-ribonucleotide-[tRNAHis] + diphosphate + H+
